# S2x-S2x:*-O3c:C8y+C8y+O3c-C8y+C8y+O3c
KEGG reaction class RC03379 (atom-type changes at the reaction centre, the different atoms and the matched atoms)

## Substrate-product pairs
  Dibenzothiophene-5-oxide / Dibenzothiophene-5,5-dioxide

## Reactions
  Dibenzothiophene-5-oxide + Reduced FMN + Oxygen <=> Dibenzothiophene-5,5-dioxide + FMN + H2O (R11162)
